# G1/S-specific cyclin-D2
KEGG ortholog K10151
Symbol: CCND2

## Pathways
- FoxO signaling pathway (map04068)
- Cell cycle (map04110)
- p53 signaling pathway (map04115)
- PI3K-Akt signaling pathway (map04151)
- Cellular senescence (map04218)
- Wnt signaling pathway (map04310)
- Hedgehog signaling pathway (map04340)
- Hippo signaling pathway (map04390)
- Focal adhesion (map04510)
- Integrin signaling (map04518)
- JAK-STAT signaling pathway (map04630)
- map04900 (map04900)
- Prolactin signaling pathway (map04917)
- Measles (map05162)
- Human papillomavirus infection (map05165)
- Human T-cell leukemia virus 1 infection (map05166)
- Epstein-Barr virus infection (map05169)
- Pathways in cancer (map05200)
- Transcriptional misregulation in cancer (map05202)
- Viral carcinogenesis (map05203)
- MicroRNAs in cancer (map05206)

## Diseases
- Testicular cancer (H00023)
- Megalencephaly-polymicrogyria-polydactyly-hydrocephalus syndrome (H01885)

## Genes in model organisms
- Homo sapiens (human): CCND2
- Mus musculus (house mouse): Ccnd2
- Drosophila melanogaster (fruit fly): CycD
- Caenorhabditis elegans (nematode): cyd-1
- Rattus norvegicus (rat): Ccnd2
- Danio rerio (zebrafish): ccnd2b, ccnd2a

## References
- Xiong Y et al. Molecular cloning and chromosomal mapping of CCND genes encoding human D-type cyclins. Genomics 13:575-84 (1992) PMID:1386336
- Sweeney KJ et al. Cyclin D2 activates Cdk2 in preference to Cdk4 in human breast epithelial cells. Oncogene 14:1329-40 (1997) PMID:9178893
- Jena N et al. Critical role for cyclin D2 in BCR/ABL-induced proliferation of hematopoietic cells. Cancer Res 62:535-41 (2002)
